MNXR131072: reaction in the MetaNetX namespace

Reaction: 1,2-Dihydro-1,2-acenaphthylenediol (MNXM166850) + 2 NADP(+) (MNXM5) = 2 H(+) (MNXM1) + acenaphthene-1,2-dione (MNXM3892) + 2 NADPH (MNXM738702)
Mass and charge balanced.
Compounds:
- 1,2-Dihydro-1,2-acenaphthylenediol (MNXM166850; envipathM:32de3cf4-e3e6-4168-956e-32fa5ddb0ce1/compound/a6652b9f-b4e3-47c0-b1e9-5cba5aa8464d), C12H10O2, charge 0, SMILES OC1C2=CC=CC3=CC=CC(=C32)C1O
- NADP(+) (MNXM5; chebi:58349), C21H25N7O17P3, charge -3, SMILES NC(=O)C1=CC=C[N+]([C@@H]2O[C@H](COP(=O)([O-])OP(=O)([O-])OC[C@H]3O[C@@H](N4C=NC5=C4N=CN=C5N)[C@H](OP(=O)([O-])[O-])[C@@H]3O)[C@@H](O)[C@H]2O)=C1
- H(+) (MNXM1; mnx:PROTON), H, charge 1, SMILES [H+]
- acenaphthene-1,2-dione (MNXM3892; chebi:15342), C12H6O2, charge 0, SMILES O=C1C(=O)C2=C3C(=CC=C2)C=CC=C13
- NADPH (MNXM738702; chebi:57783), C21H26N7O17P3, charge -4, SMILES NC(=O)C1=CN([C@@H]2O[C@H](COP(=O)([O-])OP(=O)([O-])OC[C@H]3O[C@@H](N4C=NC5=C4N=CN=C5N)[C@H](OP(=O)([O-])[O-])[C@@H]3O)[C@@H](O)[C@H]2O)C=CC1
EC numbers: 1.1.1.209 (3(or 17)alpha-hydroxysteroid dehydrogenase); 1.1.1.50 (3alpha-hydroxysteroid 3-dehydrogenase (Si-specific)); 1.3.1.20 (trans-1,2-dihydrobenzene-1,2-diol dehydrogenase)

The same reaction in each source database:
- SABIO-RK 12093: 2 H+ + 2 NADPH + Acenaphthenequinone = 2 NADP+ + Acenaphthene-1,2-diol
